Organism: Spinacia oleracea (Spinach)

Sub-pathway: coproporphyrinogen-III from 5-aminolevulinate
Step 1 of 4: Delta-aminolevulinic acid dehydratase, chloroplastic, gene HEMB, UniProt P24493, EC 4.2.1.24
  2 5-aminolevulinate = porphobilinogen + 2 H2O + H(+) [RHEA:24064]
  Cofactors: Mg(2+)
  Location: Plastid, chloroplast
  Function: Catalyzes an early step in the biosynthesis of tetrapyrroles. Binds two molecules of 5-aminolevulinate per subunit, each at a distinct site, and catalyzes their condensation to form porphobilinogen (By similarity).

Sub-pathway: protoporphyrin-IX from protoporphyrinogen-IX
Step 1 of 1: Protoporphyrinogen oxidase 1, chloroplastic, gene POX1, UniProt Q9LRI8, EC 1.3.3.4
  protoporphyrinogen IX + 3 O2 = protoporphyrin IX + 3 H2O2 [RHEA:25576]
  Cofactors: FAD
  Location: Plastid, chloroplast thylakoid membrane; Peripheral membrane protein; Stromal side. Plastid, chloroplast inner membrane; Peripheral membrane protein; Stromal side
  Function: Catalyzes the 6-electron oxidation of protoporphyrinogen-IX to form protoporphyrin-IX.
  Evidence for the pathway: curator inference
Step 1 of 1: Protoporphyrinogen oxidase 2, gene POX2, UniProt Q94IG7, EC 1.3.3.4
  protoporphyrinogen IX + 3 O2 = protoporphyrin IX + 3 H2O2 [RHEA:25576] PMID:11274159
  Cofactors: FAD
  Location: [Isoform L]: Plastid, chloroplast inner membrane; Peripheral membrane protein; Stromal side. [Isoform S]: Mitochondrion inner membrane; Peripheral membrane protein
  Function: Catalyzes the 6-electron oxidation of protoporphyrinogen-IX to form protoporphyrin-IX.
  Function: Provides precursor for the mitochondrial and plastidic heme synthesis and the predominant chlorophyll synthesis in plastids.
  Evidence for the pathway: curator inference

Pathway: protoporphyrin-IX biosynthesis (porphyrin-containing compound metabolism) in Spinacia oleracea (Spinach).
